Reaction: 10-Formyltetrahydrofolate + dTDP-4-amino-4,6-dideoxy-D-glucose <-> 5,6,7,8-Tetrahydrofolate + dTDP-4-formamido-4,6-dideoxy-D-glucose (SABIO-RK)

Mycobacterium tuberculosis: Hydroxymethyl-, formyl- and related transferases (EC 2.1.2), Rv3404c (P9WKZ3). Source: Biochemical Investigation of Rv3404c from Mycobacterium tuberculosis (PMID 28665588).
  - 10-Formyltetrahydrofolate + dTDP-4-amino-4,6-dideoxy-D-glucose => 5,6,7,8-Tetrahydrofolate + dTDP-4-formamido-4,6-dideoxy-D-glucose; rate law Michaelis-Menten; recombinant; 37 °C; concentration(unknown compound) 2.8e-07 M, concentration(dTDP-4-amino-4,6-dideoxy-D-glucose) 1e-05 to 0.002 M, Km(dTDP-4-amino-4,6-dideoxy-D-glucose) 8e-05 ± 1e-05 M, kcat/Km(dTDP-4-amino-4,6-dideoxy-D-glucose) 1.1e+04 ± 800 M^-1 s^-1, concentration(10-Formyltetrahydrofolate) 0.005 M, kcat 0.9 ± 0.1 s^-1